Propanoate Degradation (MetaCyc pathway class)

ModelSEED biochemistry holds 16 reactions in this class.

Broader classes: Carboxylate Degradation; Degradation/Utilization/Assimilation

Narrower classes: 2-Methylcitrate Cycle

Pathways whose reactions all fall in this class (4):
- 2-methylcitrate cycle I (5 reactions)
- 2-methylcitrate cycle II (6 reactions)
- propanoyl CoA degradation I (4 reactions)
- propanoyl-CoA degradation II (5 reactions)